S1a-S3x:*-S3x:C1b-C1x; S1a-S3x:*-S3x:C1c-C1y
KEGG reaction class RC00583 (atom-type changes at the reaction centre, the different atoms and the matched atoms)

Substrate-product pairs:
* Lipoamide / Dihydrolipoamide
* Lipoylprotein / Dihydrolipoylprotein
* Enzyme N6-(lipoyl)lysine / Enzyme N6-(dihydrolipoyl)lysine
* Protein N6-(lipoyl)lysine / [Protein]-N6-[(R)-dihydrolipoyl]-L-lysine

Reactions:
* Dihydrolipoamide + NAD+ <=> Lipoamide + NADH + H+ (R01698)
* Dihydrolipoylprotein + NAD+ <=> Lipoylprotein + NADH + H+ (R03815)
* Enzyme N6-(dihydrolipoyl)lysine + NAD+ <=> Enzyme N6-(lipoyl)lysine + NADH + H+ (R07618)
* [Protein]-N6-[(R)-dihydrolipoyl]-L-lysine + NAD+ <=> Protein N6-(lipoyl)lysine + NADH + H+ (R08550)
* [Protein]-N6-[(R)-dihydrolipoyl]-L-lysine + ROOH <=> Protein N6-(lipoyl)lysine + H2O + ROH (R12602)
* Enzyme N6-(dihydrolipoyl)lysine + ROOH <=> Enzyme N6-(lipoyl)lysine + H2O + ROH (R12603)

Pathways:
* Glycolysis / Gluconeogenesis (rn00010)
* Citrate cycle (TCA cycle) (rn00020)
* Glycine, serine and threonine metabolism (rn00260)
* Valine, leucine and isoleucine degradation (rn00280)
* Lysine degradation (rn00310)
* Pyruvate metabolism (rn00620)
* Propanoate metabolism (rn00640)
* Lipoic acid metabolism (rn00785)
* Metabolic pathways (rn01100)
* Biosynthesis of cofactors (rn01240)

Orthologs:
* dihydrolipoyl dehydrogenase [EC:1.8.1.4] (K00382)
